Organism: Homo sapiens
Source: CORUM
Cell line: HeLa cells
Purification: anti bait coimmunoprecipitation
Reference: PMID 15260989

Subunits (3):
- BIRC5 (baculoviral IAP repeat containing 5): Baculoviral IAP repeat-containing protein 5
- AURKB (aurora kinase B): Aurora kinase B
- CDCA8 (cell division cycle associated 8): Borealin

Complex: Chromosomal passenger complex CPC (CDCA8, AURKB, BIRC5)
The authors propose that Dasra B may act to regulate the stability of Survivin, which, together with Incenp, serves to target Aurora B to chromosomal arms and centromeres.
Functions: mitotic cell cycle; chromosome, centromeric region; chromosome segregation; spindle assembly
